hexanoylcarnitine
Danio rerio, Comparative Toxicogenomics Database, MeSH C061301

Effects on cell and tissue processes:
- [Cadmium affects metabolic process] which results in decreased abundance of hexanoylcarnitine, in Intestines (PMID 39288879)
- [[Cadmium co-treated with [Polypropylenes results in increased abundance of Microplastics]] affects metabolic process] which results in decreased abundance of hexanoylcarnitine, in Intestines (PMID 39288879)
- [[Cadmium co-treated with [Polyvinyl Chloride results in increased abundance of Microplastics]] affects metabolic process] which results in decreased abundance of hexanoylcarnitine, in Intestines (PMID 39288879)
- [[Polypropylenes results in increased abundance of Microplastics] which affects metabolic process] which results in decreased abundance of hexanoylcarnitine, in Intestines (PMID 39288879)
- [[Polyvinyl Chloride results in increased abundance of Microplastics] which affects metabolic process] which results in decreased abundance of hexanoylcarnitine, in Intestines (PMID 39288879)
